N-Methyl-L-glutamate (cpd00771) in ModelSEED biochemistry

formula C6H10NO4, charge -1, mass 160.0; SMILES C[NH2+][C@@H](CCC(=O)[O-])C(=O)[O-]; InChIKey XLBVNMSMFQMKEY-BYPYZUCNSA-M

Synonyms: (2S)-2-(methylammonio)pentanedioate; N-methyl-L-glutamic acid; N-methyl-glutamate; N-methyl-glutamic acid; N-Methyl-L-glutamic acid; N-methyl-L-glutamate(1-); NMG

KEGG C01046; MetaCyc CPD-404; ChEBI 29083

Formed in:
- L-Glutamate + Methanamine <=> NH3 + N-Methyl-L-glutamate (rxn01160, EC 2.1.1.21)
- H2O + N5-Methyl-L-glutamine <=> NH3 + N-Methyl-L-glutamate (rxn23236, EC 2.1.1.21)
Consumed in:
- H2O + N-Methyl-L-glutamate + A <=> L-Glutamate + Formaldehyde + AH2 (rxn05869, EC 1.5.99.5)
- H2O + N-Methyl-L-glutamate + Acceptor <=> L-Glutamate + Formaldehyde + Donor-H2 (rxn20200, EC 1.5.99.5)
- H2O + N-Methyl-L-glutamate + Sulfur-Acceptors <=> L-Glutamate + Formaldehyde + 2 H+ + Donor-H2 (rxn49488)